EC 3.2.1.20: alpha-glucosidase (BRENDA) (part 12 of 27)
Reaction: Hydrolysis of terminal, non-reducing (1->4)-linked alpha-D-glucose residues with release of D-glucose

Inhibitors (-) (continued):
- quillaic acid; Saccharomyces cerevisiae [Luo 2008]
- quillaic acid 3-O-beta-D-galactopyranosyl-(1-2)-[beta-D-galactopyranosyl-(1-3)]-beta-D-glucuronopyranoside; Saccharomyces cerevisiae [Luo 2008]
- resveratrol (isolated from seeds of Syagrus romanzoffiana); Geobacillus stearothermophilus [Lam 2008]
- ribose; [Bacillus] caldovelox, Vitis vinifera [Giblin 1987, Peruffo 1978]
- Rose bengal; Lactobacillus acidophilus, Bacillus cereus [Li 1983, Yamasaki 1974]
- rutin; Saccharomyces cerevisiae [Li 2009]
- salacinol; Homo sapiens [Eskandari 2011]
- salacinol (i.e. 1,4-dideoxy-1,4-((S)-[(2S,3S)-2,4-dihydroxy-3-(sulfooxy)butyl]episulfoniumylidene)-D-arabinitol inner salt, isolated from aqueous extracts of roots and stems of Salacia reticulata, traditionally used for the treatment of diabetes in Sri Lanka and the south region of India); Rattus norvegicus [Tanabe 2007]
- salacinol (isolated from Salacia reticulata); Homo sapiens [Jones 2011]
- scirpusin A (isolated from seeds of Syagrus romanzoffiana); Geobacillus stearothermophilus [Lam 2008]
- scirpusin C (isolated from seeds of Syagrus romanzoffiana); Geobacillus stearothermophilus [Lam 2008]
- SDS (0.1%); Rhizobium sp. [Berthelot 1999]
- SDS (1 mM, complete inactivation); Thermoplasma acidophilum [Seo 2011]
- SDS (1%, pH 5.0, 95°C, complete inhibition of hydrolysis of 4-nitrophenyl alpha-D-glucopyranoside); Sulfolobus acidocaldarius [Choi 2013]
- SDS (8 mmol/l, 86.72% relative enzyme activity in midgut, 60.41% relative enzyme activity in salivary glands); Chilo suppressalis [Zibaee 2009]
- SDS (irreversible inactivation); Saccharomyces cerevisiae [Wu 2009b]
- SDS (partial inactivation); Pyrococcus furiosus [Chang 2001]
- SDS (significant but not complete loss of activity); Pyrococcus furiosus [Constantino 1990]
- SDS (strong inhibition at 0.0025%); Alkalihalophilus pseudofirmus [Wang 2017b]
- segetalic acid 28-O-alpha-L-arabinopyranosyl-(1-4)-alpha-L-arabinopyranosyl-(1-3)-beta-D-xylopyranosyl-(1-4)-alpha-L-rhamnopyranosyl-(1-2)-beta-D-fucopyranosyl ester; Saccharomyces cerevisiae [Luo 2008]
- Sn2+; Allium fistulosum [Suzuki 1984]
- SnCl2; Oryza sativa [Yamasaki 1980]
- Spicatanol; Rattus norvegicus [Prabhakar Reddy 2009]
- Spicatanol methyl ether; Rattus norvegicus [Prabhakar Reddy 2009]
- starch (non-competitively inhibits hydrolysis of maltose); Oryctolagus cuniculus [Pereira 1989]
- stigmasterol; Saccharomyces cerevisiae [Atta-ur-Rahman 2008]
- sucrose; Penicillium oxalicum [Yamasaki 1977d]
- sucrose (competitive); Vitis vinifera [Peruffo 1978]
- sucrose (inhibits glucoamylase activity, no inhibition of maltase activity); Oryctolagus cuniculus [Pereira 1989]
- sucrose (inhibits the maltase activity of the enzyme); Camelus dromedarius [Mohamed 2007]
- sucrose (no inhibition of maltose hydrolysis, competitive inhibition of glycogen hydrolysis); Homo sapiens [Chadalavada 1997]
- syringic acid; Saccharomyces cerevisiae [Atta-ur-Rahman 2008]
- t-butyl ent-15alpha-hydroxymethyl-16beta-hydroxybeyeran-19-oate; Saccharomyces cerevisiae [Wu 2009a]
- tert-butyl 4-[(5,7-dihydroxy-6-methoxy-4-oxo-2-phenyl-4H-chromen-8-yl)methyl]piperazine-1-carboxylate; Rattus norvegicus, Saccharomyces cerevisiae [Hari Babu 2008]
- testosterone (inhibits the neutral alpha-glucosidase in epididymal cauda and caput); Mus musculus [Martini 2007]
- tetracosanol (1% inhibition at 0.1 mM); Homo sapiens [Jhong 2015]
- tosylphenylalanylchloromethane; Ferroplasma acidiphilum [Ferrer 2005]
- trehalose (inhibits both glycosyl hydrolase and transglycosylase activities decreasing Vmax by 3.9-4.8fold); Thermochaetoides thermophila [Giannesi 2006]
- trehalose (no inhibition of maltose hydrolysis, competitive inhibition of glycogen hydrolysis); Homo sapiens [Chadalavada 1997]
- trifluoroethanol (the activity of alpha-glucosidase is significantly inactivated by trifluoroethanol in a dose-dependent manner. The inactivation is composed of two-phases. Inhibition follows a parabolic mixed-type reaction. Trifluoroehanol directly induces the unfolding and hydrophobic exposure of alpha-glucosidase. Computational simulations suggest that several residues, such as Asp68, Tyr71, Val108, His111, Phe177, Asp214, Thr215, Glu276, His348, Asp349, and Arg439, interact with trifluoroethanol. The molecular dynamics simulation confirmed the binding mechanisms,and suggest that trifluoroethanol inhibits the glucose binding site); Saccharomyces cerevisiae [Zeng 2012]
- Tris; [Bacillus] caldovelox, Bacillus licheniformis, Allium fistulosum, Rattus norvegicus, Vigna radiata, Vitis vinifera, Lentinula edodes, Mucor racemosus, Penicillium oxalicum, Mucor javanicus, Parageobacillus thermoglucosidasius, Talaromyces purpureogenus, Bacillus cereus, Oryza sativa, Homo sapiens, Rhizobium sp., Dysdercus peruvianus, Levilactobacillus brevis, Caldanaerobacter subterraneus subsp. tengcongensis MB4 [Giblin 1987, Kelly 1986, Thirunavukkarasu 1984, Suzuki 1984, Reiss 1981, Yamasaki 1979, Peruffo 1978, Yamasaki 1978, Yamasaki 1977c, Yamasaki 1977d, Yamasaki 1973b, Suzuki 1976, Yamasaki 1976b, Yamasaki 1974, Takahashi 1971, Chadalavada 1997, Berthelot 1999, Silva 1995, De Cort 1994, Zhou 2009]
- Tris (0.1 M); Solanum tuberosum [Killilea 1978]
- Tris (competitive); Fagopyrum esculentum [Kanaya 1976]
- Tris buffer (inactivation); Entamoeba histolytica [Bravo-Torres 2004]
- Trypsin inhibitor (17% inhibition of isozyme MG4, no inhibition of isozyme MG6); Camelus dromedarius [Mohamed 2007]
- turanose; Oryza sativa, Vigna radiata, Lentinula edodes, Mucor racemosus, Penicillium oxalicum, Mucor javanicus, Talaromyces purpureogenus, Bacillus cereus, Homo sapiens [Yamasaki 1980, Yamasaki 1979, Yamasaki 1978, Yamasaki 1977c, Yamasaki 1977d, Yamasaki 1973b, Yamasaki 1976b, Yamasaki 1974, Martiniuk 1981, Chadalavada 1997]
- turanose (competitive); Vitis vinifera [Peruffo 1978]
- turanose (noncompetitive); Tetrahymena pyriformis [Banno 1985]
- UO22+; Escherichia coli [Olusanya 1986]
- Urea; Pyrococcus furiosus [Constantino 1990]
- Urea (1 mM, pH 5.0, 95°C, 26% inhibition of hydrolysis of 4-nitrophenyl alpha-D-glucopyranoside); Sulfolobus acidocaldarius [Choi 2013]
- Urea (4 M); Rhizobium sp. [Berthelot 1999]
- Urea (4.5 M, 22 min, 40% inhibition); Lactobacillus acidophilus [Li 1983]
- Urea (6000 mmol/l, 26.74% relative enzyme activity in midgut, 38.26% relative enzyme activity in salivary glands); Chilo suppressalis [Zibaee 2009]
- valienamine; Hordeum vulgare [Stanley 2011]
- vanillic acid (good alpha-glucosidase inhibitory activity); Saccharomyces cerevisiae [Atta-ur-Rahman 2008]
- voglibose; Rattus norvegicus, Apis mellifera, Aspergillus niger, Beta vulgaris, Geobacillus stearothermophilus, Oryza sativa, Saccharolobus solfataricus, Saccharomyces cerevisiae, Zea mays [Kim 2008, Hakamata 2009]
- wheat amylase inhibitor; Trichomonas vaginalis [Ter Kuile 2000]
- xylose; Bacillus licheniformis [Thirunavukkarasu 1984]
- Zn2+; Lactobacillus acidophilus, Mucor javanicus, Parageobacillus thermoglucosidasius, Talaromyces purpureogenus, Bacillus cereus, Homo sapiens, Thermus thermophilus HB27 [Li 1983, Yamasaki 1973b, Suzuki 1976, Yamasaki 1976b, Yamasaki 1974, Martiniuk 1981, Alarico 2008]
- Zn2+ (1 mM, pH 5.0, 95°C, complete inhibition of hydrolysis of 4-nitrophenyl alpha-D-glucopyranoside); Sulfolobus acidocaldarius [Choi 2013]
- Zn2+ (10 mM, slight inhibition); Rhizobium sp. [Berthelot 1999]
- Zn2+ (70% inhibition at 1 mM); Thermochaetoides thermophila [Giannesi 2006]
- Zn2+ (ZnCl2); Oryza sativa, Vigna radiata, Lentinula edodes, Mucor racemosus, Penicillium oxalicum [Yamasaki 1980, Yamasaki 1979, Yamasaki 1978, Yamasaki 1977c, Yamasaki 1977d]
- Zn2+ (moderate inhibition); Geobacillus stearothermophilus [Chen 2018]
- Zn2+ (moderate inhibition at 5 mM); Alkalihalophilus pseudofirmus [Wang 2017b]
- Zn2+ (slight decrease of activity); Thermococcus sp. [Piller 1996]
- ZnCl2 (1 mM, 72% loss of activity); Thermoplasma acidophilum [Seo 2011]

Ki:
- 9.8 mM for short glucose oligomers; Homo sapiens [Quezada-Calvillo 2007b]
- inhibition kinetics; Bacillus thuringiensis serovar kurstaki [Rowe 2004]
- 0.000000043 mM for de-O-sulfonated ponkoranol (versus the C-terminal subunit, pH and temperature not specified in the publication); Homo sapiens [Eskandari 2011]
- 0.000000055 mM for 3'-O-methylponkoranol (versus the N-terminal subunit N20, pH and temperature not specified in the publication); Homo sapiens [Eskandari 2011]
- 0.00000006 mM for 3'-O-methylponkoranol (versus the N-terminal subunit N2, pH and temperature not specified in the publication); Homo sapiens [Eskandari 2011]
- 0.000000096 mM for de-O-sulfonated ponkoranol (versus the N-terminal subunit N20, pH and temperature not specified in the publication); Homo sapiens [Eskandari 2011]
- 0.0000005 mM for 3'-O-methylponkoranol (versus the C-terminal subunit, pH and temperature not specified in the publication); Homo sapiens [Eskandari 2011]
- 0.000009 mM for acarbose (C-terminal catalytic domain N2, pH and temperature not specified in the publication); Homo sapiens [Jones 2011]
- 0.000009 mM for acarbose (catalytic subunit ctMGAMN2, pH and temperature not specified in the publication); Homo sapiens [Jones 2011]
- 0.000013 mM for blintol (C-terminal catalytic domain N20, pH and temperature not specified in the publication); Homo sapiens [Jones 2011]
- 0.000013 mM for blintol (catalytic subunit ctMGAMN20, pH and temperature not specified in the publication); Homo sapiens [Jones 2011]
- 0.000018 mM for blintol (C-terminal catalytic domain N2, pH and temperature not specified in the publication); Homo sapiens [Jones 2011]
- 0.000018 mM for blintol (catalytic subunit ctMGAMN2, pH and temperature not specified in the publication); Homo sapiens [Jones 2011]
- 0.000026 mM for de-O-sulfonated kotalanol (C-terminal catalytic domain N2, pH and temperature not specified in the publication); Homo sapiens [Jones 2011]
- 0.000026 mM for de-O-sulfonated kotalanol (catalytic subunit ctMGAMN2, pH and temperature not specified in the publication); Homo sapiens [Jones 2011]
- 0.000028 mM for acarbose (C-terminal catalytic domain N20, pH and temperature not specified in the publication); Homo sapiens [Jones 2011]
- 0.000028 mM for acarbose (catalytic subunit ctMGAMN20, pH and temperature not specified in the publication); Homo sapiens [Jones 2011]
- 0.00003 mM for de-O-sulfonated kotalanol (N-terminal catalytic domain, pH and temperature not specified in the publication); Homo sapiens [Jones 2011]
- 0.00003 mM for de-O-sulfonated kotalanol (catalytic subunit ntMGAM, pH and temperature not specified in the publication); Homo sapiens [Jones 2011]
- 0.000058 mM for salacinol (C-terminal catalytic domain N20, pH and temperature not specified in the publication); Homo sapiens [Jones 2011]
- 0.000058 mM for salacinol (catalytic subunit ctMGAMN20, pH and temperature not specified in the publication); Homo sapiens [Jones 2011]
- 0.000064 mM for kotalanol (C-terminal catalytic domain N2, pH and temperature not specified in the publication); Homo sapiens [Jones 2011]
- 0.000064 mM for kotalanol (catalytic subunit ctMGAMN2, pH and temperature not specified in the publication); Homo sapiens [Jones 2011]
- 0.000078 mM for de-O-sulfonated kotalanol (C-terminal catalytic domain N20, pH and temperature not specified in the publication); Homo sapiens [Jones 2011]
- 0.000078 mM for de-O-sulfonated kotalanol (catalytic subunit ctMGAMN20, pH and temperature not specified in the publication); Homo sapiens [Jones 2011]
- 0.000092 mM for kotalanol (C-terminal catalytic domain N20, pH and temperature not specified in the publication); Homo sapiens [Jones 2011]
- 0.000092 mM for kotalanol (catalytic subunit ctMGAMN20, pH and temperature not specified in the publication); Homo sapiens [Jones 2011]
- 0.00019 mM for kotalanol (N-terminal catalytic domain, pH and temperature not specified in the publication); Homo sapiens [Jones 2011]
- 0.00019 mM for kotalanol (catalytic subunit ntMGAM, pH and temperature not specified in the publication); Homo sapiens [Jones 2011]
- 0.00019 mM for salacinol (N-terminal catalytic domain, pH and temperature not specified in the publication); Homo sapiens [Jones 2011]
- 0.00019 mM for salacinol (catalytic subunit ntMGAM, pH and temperature not specified in the publication); Homo sapiens [Jones 2011]
- 0.000211 mM for miglitol (C-terminal catalytic domain N2, pH and temperature not specified in the publication); Homo sapiens [Jones 2011]
- 0.000211 mM for miglitol (catalytic subunit ctMGAMN2, pH and temperature not specified in the publication); Homo sapiens [Jones 2011]
- 0.000213 mM for salacinol (C-terminal catalytic domain N2, pH and temperature not specified in the publication); Homo sapiens [Jones 2011]
- 0.000213 mM for salacinol (catalytic subunit ctMGAMN2, pH and temperature not specified in the publication); Homo sapiens [Jones 2011]
- 0.00023 mM for miglitol (C-terminal catalytic domain N20, pH and temperature not specified in the publication); Homo sapiens [Jones 2011]
- 0.00023 mM for miglitol (catalytic subunit ctMGAMN20, pH and temperature not specified in the publication); Homo sapiens [Jones 2011]
- 0.00049 mM for blintol (N-terminal catalytic domain, pH and temperature not specified in the publication); Homo sapiens [Jones 2011]
- 0.00049 mM for blintol (catalytic subunit ntMGAM, pH and temperature not specified in the publication); Homo sapiens [Jones 2011]
- 0.00055 mM for 1-deoxynojirimycin (the Ki value is calculated); Homo sapiens [Yoshimizu 2008]
- 0.001 mM for miglitol (N-terminal catalytic domain, pH and temperature not specified in the publication); Homo sapiens [Jones 2011]
- 0.001 mM for miglitol (catalytic subunit ntMGAM, pH and temperature not specified in the publication); Homo sapiens [Jones 2011]
- 0.0012 mM for 1-deoxynojirimycin (versus isomaltose, pH 5.5, 45°C); Entamoeba histolytica [Bravo-Torres 2003]
- 0.0015 mM for castanospermine (versus isomaltose, pH 5.5, 45°C); Entamoeba histolytica [Bravo-Torres 2003]
- 0.0023 mM for papyriflavonol A; Homo sapiens [Ryu 2010]
- 0.00236 mM for N-methyl-deoxynojirimycin (the Ki value is calculated); Homo sapiens [Yoshimizu 2008]
- 0.0029 mM for diethyl dicarbonate (pH 3.0, 50°C); Ferroplasma acidiphilum [Ferrer 2005]
- 0.00299 mM for acarbose (pH 5.5, 80°C); Thermoplasma acidophilum [Seo 2011]
- 0.0042 mM for 8-(1,1-dimethylallyl)-5'-(3-methylbut-2-enyl)-3',4',5,7-tetrahydroxyflanvonol; Homo sapiens [Ryu 2010]
- 0.0042 mM for tosylphenylalanylchloromethane (pH 3.0, 50°C); Ferroplasma acidiphilum [Ferrer 2005]
- 0.0043 mM for Aesculin (pH 5.5, 80°C); Thermoplasma acidophilum [Seo 2011]
- 0.00474 mM for N-butyl-deoxynojirimycin (the Ki value is calculated); Homo sapiens [Yoshimizu 2008]
- 0.0049 mM for Kazinol E; Homo sapiens [Ryu 2010]
- 0.005 mM for (2S,5S)-2-benzyl-3,11-bis[(1S)-1-phenylethyl]-2,3,5,6-tetrahydro-5,2-(epiminomethano)-3-benzazocine-4,12(1H)-dione; Saccharomyces cerevisiae [Arcelli 2010]
- 0.006 mM for 15-p-chlorobenzylidene-14-deoxy-11,12-didehydro-3,19-dinicotinateandrographolide (pH 4.2, 37°C); Saccharomyces cerevisiae [Xu 2007]
- 0.0062 mM for N-ethyl-deoxynojirimycin (the Ki value is calculated); Homo sapiens [Yoshimizu 2008]
- 0.00668 mM for quercetin; Saccharomyces cerevisiae [Li 2009]
- 0.0072 mM for Broussochalcone A; Homo sapiens [Ryu 2010]
- 0.0081 mM for 3,4-dihydroxyisolonchocarpin; Homo sapiens [Ryu 2010]
- 0.0097 mM for 4-hydroxyisolonchocarpin; Homo sapiens [Ryu 2010]
- 0.011 mM for 14-deoxy-11,12-didehydro-3,19-dinicotinate-15-p-methoxybenzylidene andrographolide (pH 4.2, 37°C); Saccharomyces cerevisiae [Xu 2007]
- 0.0121 mM for Brossoflurenone A; Homo sapiens [Ryu 2010]
- 0.0136 mM for Brossoflurenone B; Homo sapiens [Ryu 2010]
- 0.0136 mM for Kazinol A; Homo sapiens [Ryu 2010]
- 0.014 mM for 15-(m-bromoacylbenzylidene)-14-deoxy-11,12-didehydro-3,19-dinicotinateandrographolide (pH 4.2, 37°C); Saccharomyces cerevisiae [Xu 2007]
- 0.015 mM for (2S,5S)-2-methyl-3,11-bis[(1S)-1-phenylethyl]-2,3,5,6-tetrahydro-5,2-(epiminomethano)-3-benzazocine-4,12(1H)-dione; Saccharomyces cerevisiae [Arcelli 2010]
- 0.0152 mM for 2,4,6-tribromophenol (mixed inhibition); Saccharomyces cerevisiae [Kim 2008]
- 0.016 mM for 14-deoxy-11,12-didehydro-15-p-methoxylbenzylidene andrographolide (pH 4.2, 37°C); Saccharomyces cerevisiae [Xu 2007]
- 0.016 mM for 15-benzylidene-14-deoxy-11,12-didehydro-3,19-dinicotinateandrographolide (pH 4.2, 37°C); Saccharomyces cerevisiae [Xu 2007]
- 0.0162 mM for Broussochalcone B; Homo sapiens [Ryu 2010]
- 0.019 mM for (1S,5S)-3-methylidene-6,8-bis[(1S)-1-phenylethyl]-6,8-diazabicyclo[3.2.2]nonane-7,9-dione; Saccharomyces cerevisiae [Arcelli 2010]
- 0.0203 mM for kazinol B; Homo sapiens [Ryu 2010]
- 0.022 mM for (2S,5S)-3,11-bis[(1S)-1-phenylethyl]-2,3,5,6-tetrahydro-5,2-(epiminomethano)-3-benzazocine-4,12(1H)-dione; Saccharomyces cerevisiae [Arcelli 2010]
- 0.025 mM for 14-deoxy-11,12-didehydro-3,19-dinicotinate-15-(p-(dimethylamino)benzylidene)-andrographolide (pH 4.2, 37°C); Saccharomyces cerevisiae [Xu 2007]
- 0.025 mM for isoquercetin; Saccharomyces cerevisiae [Li 2009]
- 0.0259 mM for penicillamine derivative of monascus pigment; Sus scrofa [Kim 2007]
- 0.028 mM for 14-deoxy-11,12-didehydro-3,19-dinicotinate-15-(2,8-dimethanyl-2,7-octanedieneylidene)-andrographolide (pH 4.2, 37°C); Saccharomyces cerevisiae [Xu 2007]
- 0.0283 mM for rutin; Saccharomyces cerevisiae [Li 2009]
- 0.036 mM for 14-deoxy-11,12-didehydro-3,19-dinicotinate-15-(2-furanmethanylidene)-andrographolide (pH 4.2, 37°C); Saccharomyces cerevisiae [Xu 2007]
- 0.0462 mM for 3'-(3-methylbut-2-enyl)-3',4',7-trihydroxyflavane; Homo sapiens [Ryu 2010]
- 0.058 mM for 15-benzylidene-14-deoxy-11,12-didehydroandrographolide (pH 4.2, 37°C); Saccharomyces cerevisiae [Xu 2007]
- 0.062 mM for acarbose (N-terminal catalytic domain, pH and temperature not specified in the publication); Homo sapiens [Jones 2011]
- 0.062 mM for acarbose (catalytic subunit ntMGAM, pH and temperature not specified in the publication); Homo sapiens [Jones 2011]
- 0.07 mM for 14-deoxy-15-(p-(dimethanylamino)-benzylidene)-11,12-didehydroandrographolide (pH 4.2, 37°C); Saccharomyces cerevisiae [Xu 2007]
- 0.082 mM for 15-(benzo[1,3]dioxole-5-methanylidene)-14-deoxy-11,12-didehydroandrographolide (pH 4.2, 37°C); Saccharomyces cerevisiae [Xu 2007]
- 0.084 mM for 14-deoxy-11,12-didehydro-15-trimethoxylbenzylidene andrographolide (pH 4.2, 37°C); Saccharomyces cerevisiae [Xu 2007]
- 0.0921 mM for 2,4-Dibromophenol (mixed inhibition); Saccharomyces cerevisiae [Kim 2008]
- 0.1 mM for 14-deoxy-11,12-didehydro-15-(2-furanmethanylidene)-andrographolide (pH 4.2, 37°C); Saccharomyces cerevisiae [Xu 2007]
- 0.13 mM for (1R,5R)-3-methylidene-6,8-diazabicyclo[3.2.2]nonane-7,9-dione; Saccharomyces cerevisiae [Arcelli 2010]
- 0.13 mM for 2,6-anhydro-1-deoxy-1-[(1-oxopentyl-5-hydroxy)amino]-D-glycero-D-ido-heptitol; Saccharomyces cerevisiae [Hakamata 2005]
- 0.22 mM for 6-deoxy-D-glucose (versus 4-methylumbelliferyl alpha-D-glucoside, pH 5.5, 45°C); Entamoeba histolytica [Bravo-Torres 2003]
- 0.23 mM for D-glucose (versus 4-methylumbelliferyl alpha-D-glucoside, pH 5.5, 45°C); Entamoeba histolytica [Bravo-Torres 2003]
- 0.27 mM for (1R,5R)-3-methylidene-6,8-bis[(1S)-1-phenylethyl]-6,8-diazabicyclo[3.2.2]nonane-7,9-dione; Saccharomyces cerevisiae [Arcelli 2010]
- 0.5 mM for 2,6-anhydro-7-deoxy-7-[(1-phenylethenyl)amino]-D-glycero-L-gulo-heptitol; Saccharomyces cerevisiae [Hakamata 2005]
- 0.5 mM for baicalein; Rattus norvegicus, Saccharomyces cerevisiae [Hari Babu 2008]
- 0.56 mM for Cd2+ (at pH 7.0 and 25°C); Saccharomyces cerevisiae [Luo 2016]
- 0.58 mM for 2,6-anhydro-1-deoxy-1-[(1-oxopentyl-5-hydroxy)amino]-D-glycero-D-ido-heptitol; Geobacillus stearothermophilus [Hakamata 2005]
- 0.72 mM for trifluoroethanol (pH not specified in the publication, temperature not specified in the publication); Saccharomyces cerevisiae [Zeng 2012]
- for (1S,6S)-7,9-bis[(1S)-1-phenylethyl]-7,9-diazabicyclo[4.2.2]decane-8,10-dione (value above 0.2 mM); Saccharomyces cerevisiae [Arcelli 2010]

References:
[Pereira 1989] Pereira, B.; Sivakami, S. Neutral maltase/glucoamylase from rabbit renal cortex (1989), Biochem. J., 261, 43-47.
[Giblin 1987] Giblin, M.; Kelly, C.T.; Fogarty, W.M. Thermostable alpha-glucosidase produced by Bacillus caldovelox DSM411 (1987), Can. J. Microbiol., 33, 614-618.
[Olusanya 1986] Olusanya, O.; Olutiola, P.O. Characterization of maltase from enteropathogenic Escherichia coli (1986), FEMS Microbiol. Lett., 36, 239-244.
[Kelly 1986] Kelly, C.T.; Giblin, M.; Fogarty, W.M. Resolution, purification, characterization of two extracellular glucohydrolases, alpha-glucosidase and maltase, of Bacillus licheniformis (1986), Can. J. Microbiol., 32, 342-347.
[Banno 1985] Banno, Y.; Nozawa, Y. Purification and characterization of lysosomal alpha-glucosidase secreted by eukaryote Tetrahymena (1985), J. Biochem., 97, 409-418.
[Thirunavukkarasu 1984] Thirunavukkarasu, M.; Priest, F.G. Purification and characterization of an extracellular and a cellular alpha-glucosidase from Bacillus licheniformis (1984), J. Gen. Microbiol., 130, 3135-3141.
[Suzuki 1984] Suzuki, Y.; Uchida, K. Three forms of alpha-glucosidase from welsh onion (Allium fistulosum L.) (1984), Agric. Biol. Chem., 48, 1343-1345.
[Li 1983] Li, K.B.; Chan, K.Y. Production and properties of alpha-glucosidase from Lactobacillus acidophilus (1983), Appl. Environ. Microbiol., 46, 1380-1387.
[Reiss 1981] Reiss, U.; Sacktor, B. Kidney brush border membrane maltase: purification and properties (1981), Arch. Biochem. Biophys., 209, 342-348.
[Yamasaki 1980] Yamasaki, Y.; Suzuki, Y. Two forms of alpha-glucosidase from rice seeds at the milky stage (1980), Agric. Biol. Chem., 44, 707-715.
[Yamasaki 1979] Yamasaki, Y.; Suzuki, Y. Purification and properties of three forms of alpha-glucosidase from germinated green gram (Phaseolus vidissimus Ten.) (1979), Agric. Biol. Chem., 43, 481-489.
[Killilea 1978] Killilea, S.D.; Clancy, M.J. Properties of potato alpha-glucosidase (1978), Phytochemistry, 17, 1429-1431.
[Peruffo 1978] Peruffo, A.D.B.; Renosto, F.; Pallavicini, C. alpha-Glucosidase from grape berries: partial purification and characterization (1978), Planta, 142, 195-201.
[Yamasaki 1978] Yamasaki, Y.; Suzuki, Y. Purification and properties of alpha-glucosidase and glucoamylase from Lentinus edodes (Berk.) Sing. (1978), Agric. Biol. Chem., 42, 971-980.
[Yamasaki 1977c] Yamasaki, Y.; Suzuki, Y.; Ozawa, J. Certain properties of alpha-glucosidase from Mucor racemosus (1977), Agric. Biol. Chem., 41, 1559-1565.
[Yamasaki 1977d] Yamasaki, Y.; Suzuki, Y.; Ozawa, J. Purification and properties of alpha-glucosidase from Penicillium oxalicum (1977), Agric. Biol. Chem., 41, 1451-1458.
[Kanaya 1976] Kanaya, K.I.; Chiba, S.; Shimomura, T.; Nishi, K. Improved method for purification of buckwheat alpha-glucosidase and some kinetic properties (1976), Agric. Biol. Chem., 40, 1929-1936.
[Yamasaki 1973b] Yamasaki, Y.; Miyake, T.; Suzuki, Y. Properties of crystalline alpha-glucosidase from Mucor javanicus (1973), Agric. Biol. Chem., 37, 251-259.
[Suzuki 1976] Suzuki, Y.; Yuki, T.; Kishigami, T.; Abe, S. Purification and properties of extracellular alpha-glucosidase of a thermophile, Bacillus thermoglucosidius KP 1006 (1976), Biochim. Biophys. Acta, 445, 386-397.
[Yamasaki 1976b] Yamasaki, Y.; Suzuki, Y.; Ozawa, J. Purification and properties of alpha-glucosidase from Penicillium purpurogenum (1976), Agric. Biol. Chem., 40, 669-676.
[Yamasaki 1974] Yamasaki, Y.; Suzuki, Y. Purification and properties of alpha-glucosidase from Bacillus cereus (1974), Agric. Biol. Chem., 38, 443-454.
[Takahashi 1971] Takahashi, N.; Shimomura, T.; Chiba, S. Studies on alpha-glucosidase in rice. Part I. Isolation and some properties of alpha-glucosidase I and alpha-glucosidase II (1971), Agric. Biol. Chem., 35, 2015-2024.
[Martiniuk 1981] Martiniuk, F.; Hirschhorn, R. Characterization of neutral isozymes of human alpha-glucosidase: differences in substrate specificity, molecular weight and electrophoretic mobility (1981), Biochim. Biophys. Acta, 658, 248-261.
[Chadalavada 1997] Chadalavada, D.M.; Sivakami, S. Purification and biochemical characterisation of human placental acid alpha-glucosidase (1997), Biochem. Mol. Biol. Int., 42, 1051-1061.
[Piller 1996] Piller, K.; Daniel, R.M.; Petach, H.H. Properties and stabilization of an extracellular alpha-glucosidase from the extremely thermophilic archaebacteria Thermococcus strain AN1: enzyme activity at 130¦C (1996), Biochim. Biophys. Acta, 1292, 197-205.
[Berthelot 1999] Berthelot, K.; Delmotte, F.M. Purification and characterization of an alpha-glucosidase from Rhizobium sp. (Robinia pseudoacacia L.) strain USDA 4280 (1999), Appl. Environ. Microbiol., 65, 2907-2911.
[Silva 1995] Silva, C.P.; Terra, W.R. An alpha-glucosidase from perimicrovillar membranes of Dysdercus peruvianus (hemiptera: pyrrhocoridae) midgut cells. Purification and properties (1995), Insect Biochem. Mol. Biol., 25, 487-494.
[De Cort 1994] De Cort, S.; Shantha Kumara, H.M.C.; Verachtert, H. Localization and characterization of alpha-glucosidase activity in Lactobacillus brevis (1994), Appl. Environ. Microbiol., 60, 3074-3078.
[Constantino 1990] Constantino, H.R.; Brown, S.H.; Kelly, R.M. Purification and characterization of an alpha-glucosidase from a hyperthermophilic archaebacterium, Pyrococcus furiosus, exhibiting a temperature optimum of 105 to 115¦C (1990), J. Bacteriol., 172, 3654-3660.
[Bravo-Torres 2003] Bravo-Torres, J.C.; Calvo-Mendez, C.; Flores-Carreon, A.; Lopez-Romero, E. Purification and biochemical characterization of a soluble alpha-glucosidase from the parasite Entamoeba histolytica (2003), Antonie van Leeuwenhoek, 84, 169-178.
[Bravo-Torres 2004] Bravo-Torres, J.C.; Villagomez-Castro, J.C.; Calvo-Mendez, C.; Flores-Carreon, A.; Lopez-Romero, E. Purification and biochemical characterisation of a membrane-bound alpha-glucosidase from the parasite Entamoeba histolytica (2004), Int. J. Parasitol., 34, 455-462.
[Ter Kuile 2000] Ter Kuile, B.H.; Hrdy, I.; Sanchez, L.B.; Muller, M. Purification and specificity of two alpha-glucosidase isoforms of the parasitic protist Trichomonas vaginalis (2000), J. Eukaryot. Microbiol., 47, 440-442.
[Chang 2001] Chang, S.T.; Parker, K.N.; Bauer, M.W.; Kelly, R.M. alpha-Glucosidase from Pyrococcus furiosus (2001), Methods Enzymol., 330, 260-269.
[Rowe 2004] Rowe, G.E.; Margaritis, A. Enzyme kinetic properties of alpha-1,4-glucosidase in Bacillus thuringiensis (2004), Biochem. Eng. J., 17, 121-128.
[Hakamata 2005] Hakamata, W.; Muroi, M.; Kadokura, K.; Nishio, T.; Oku, T.; Kimura, A.; Chiba, S.; Takatsuki, A. Aglycon specificity profiling of alpha-glucosidases using synthetic probes (2005), Bioorg. Med. Chem. Lett., 15, 1489-1492.
[Tanabe 2007] Tanabe, G.; Yoshikai, K.; Hatanaka, T.; Yamamoto, M.; Shao, Y.; Minematsu, T.; Muraoka, O.; Wang, T.; Matsuda, H.; Yoshikawa, M. Biological evaluation of de-O-sulfonated analogs of salacinol, the role of sulfate anion in the side chain on the alpha-glucosidase inhibitory activity (2007), Bioorg. Med. Chem., 15, 3926-3937.
[Xu 2007] Xu, H.W.; Dai, G.F.; Liu, G.Z.; Wang, J.F.; Liu, H.M. Synthesis of andrographolide derivatives: a new family of alpha-glucosidase inhibitors (2007), Bioorg. Med. Chem., 15, 4247-4255.
[Luo 2008] Luo, J.G.; Ma, L.; Kong, L.Y. New triterpenoid saponins with strong alpha-glucosidase inhibitory activity from the roots of Gypsophila oldhamiana (2008), Bioorg. Med. Chem., 16, 2912-2920.
[Hari Babu 2008] Hari Babu, T.; Rama Subba Rao, V.; Tiwari, A.K.; Suresh Babu, K.; Srinivas, P.V.; Ali, A.Z.; Madhusudana Rao, J. Synthesis and biological evaluation of novel 8-aminomethylated oroxylin A analogues as alpha-glucosidase inhibitors (2008), Bioorg. Med. Chem. Lett., 18, 1659-1662.
[Mohamed 2007] Mohamed, S.A.; Fahmy, A.S.; Salah, H.A. Disaccharidase activities in camel small intestine: Biochemical investigations of maltase-glucoamylase activity (2007), Comp. Biochem. Physiol. B, 146B, 124-130.
[Kim 2007] Kim, J.H.; Kim, H.J.; Park, H.W.; Youn, S.H.; Choi, D.Y.; Shin, C.S. Development of inhibitors against lipase and alpha-glucosidase from derivatives of monascus pigment (2007), FEMS Microbiol. Lett., 276, 93-98.
[Quezada-Calvillo 2007b] Quezada-Calvillo, R.; Robayo-Torres, C.C.; Ao, Z.; Hamaker, B.R.; Quaroni, A.; Brayer, G.D.; Sterchi, E.E.; Baker, S.S.; Nichols, B.L. Luminal substrate 'brake' on mucosal maltase-glucoamylase activity regulates total rate of starch digestion to glucose (2007), J. Pediatr. Gastroenterol. Nutr., 45, 32-43.
[Lam 2008] Lam, S.H.; Chen, J.M.; Kang, C.J.; Chen, C.H.; Lee, S.S. alpha-Glucosidase inhibitors from the seeds of Syagrus romanzoffiana (2008), Phytochemistry, 69, 1173-1178.
[Giannesi 2006] Giannesi, G.C.; Polizeli, M.de L.; Terenzi, H.F.; Jorge, J.A. A novel alpha-glucosidase from Chaetomium thermophilum var. coprophilum that converts maltose into trehalose: Purification and partial characterisation of the enzyme (2006), Process Biochem., 41, 1729-1735.
[Martini 2007] Martini, A.C.; Molina, R.I.; Vincenti, L.M.; Santillan, M.E.; Stutz, G.; Ruiz, R.D.; Fiol de Cuneo, M. Neutral alpha-glucosidase activity in mouse: a marker of epididymal function? (2007), Reprod. Fertil. Dev., 19, 563-568.
[Yoshimizu 2008] Yoshimizu, M.; Tajima, Y.; Matsuzawa, F.; Aikawa, S.; Iwamoto, K.; Kobayashi, T.; Edmunds, T.; Fujishima, K.; Tsuji, D.; Itoh, K.; Ikekita, M.; Kawashima, I.; Sugawara, K.; Ohyanagi, N.; Suzuki, T.; Togawa, T.; Ohno, K.; Sakuraba, H. Binding parameters and thermodynamics of the interaction of imino sugars with a recombinant human acid alpha-glucosidase (alglucosidase alfa): insight into the complex formation mechanism (2008), Clin. Chim. Acta, 391, 68-73.
[Alarico 2008] Alarico, S.; da Costa, M.S.; Empadinhas, N. Molecular and physiological role of the trehalose-hydrolyzing alpha-glucosidase from Thermus thermophilus HB27 (2008), J. Bacteriol., 190, 2298-2305.
[Atta-ur-Rahman 2008] Atta-ur-Rahman, F.A.; Zareen, S.; Choudhary, M.I.; Akhtar, M.N.; Khan, S.N. alpha-Glucosidase inhibitory activity of triterpenoids from Cichorium intybus (2008), J. Nat. Prod., 71, 910-913.
[Kim 2008] Kim, K.Y.; Nam, K.A.; Kurihara, H.; Kim, S.M. Potent alpha-glucosidase inhibitors purified from the red alga Grateloupia elliptica (2008), Phytochemistry, 69, 2820-2825.
[Zibaee 2009] Zibaee, A.; Bandani, A.R.; Ramzi, S. Enzymatic properties of alpha- and beta-glucosidases extracted from midgut and salivary glands of rice striped stem borer, Chilo suppressalis Walker (Lepidoptera: Pyralidae) (2009), C. R. Biol., 332, 633-641.
[Prabhakar Reddy 2009] Prabhakar Reddy, P.; Tiwari, A.K.; Ranga Rao, R.; Madhusudhana, K.; Rama Subba Rao, V.; Ali, A.Z.; Suresh Babu, K.; Madhusudana Rao, J. New Labdane diterpenes as intestinal alpha-glucosidase inhibitor from antihyperglycemic extract of Hedychium spicatum (Ham. Ex Smith) rhizomes (2009), Bioorg. Med. Chem. Lett., 19, 2562-2565.
[Wu 2009a] Wu, Y.; Yang, J.H.; Dai, G.F.; Liu, C.J.; Tian, G.Q.; Ma, W.Y.; Tao, J.C. Stereoselective synthesis of bioactive isosteviol derivatives as alpha-glucosidase inhibitors (2009), Bioorg. Med. Chem., 17, 1464-1473.
[Arcelli 2010] Arcelli, A.; Balducci, D.; Porzi, G.; Sandri, M. Chiral piperazine-2,5-dione derivatives as effective alpha-glucosidase inhibitors. Part 4 (2010), Chem. Biodivers., 7, 225-228.
[Hakamata 2009] Hakamata, W.; Kurihara, M.; Okuda, H.; Nishio, T.; Oku, T. Design and screening strategies for alpha-glucosidase inhibitors based on enzymological information (2009), Curr. Top. Med. Chem., 9, 3-12.
[Li 2009] Li, Y.Q.; Zhou, F.C.; Gao, F.; Bian, J.S.; Shan, F. Comparative evaluation of quercetin, isoquercetin and rutin as inhibitors of alpha-glucosidase (2009), J. Agric. Food Chem., 57, 11463-11468.
[Ryu 2010] Ryu, H.W.; Lee, B.W.; Curtis-Long, M.J.; Jung, S.; Ryu, Y.B.; Lee, W.S.; Park, K.H. Polyphenols from Broussonetia papyrifera displaying potent alpha-glucosidase inhibition (2010), J. Agric. Food Chem., 58, 202-208.
[Zhou 2009] Zhou, C.; Xue, Y.; Zhang, Y.; Zeng, Y.; Ma, Y. Recombinant expression and characterization of Thermoanaerobacter tengcongensis thermostable alpha-glucosidase with regioselectivity for high yield isomaltooligosaccharides synthesis (2009), J. Microbiol. Biotechnol., 19, 1547-1556.
[Wu 2009b] Wu, X.Q.; Xu, H.; Yue, H.; Liu, K.Q.; Wang, X.Y. Inhibition kinetics and the aggregation of alpha-glucosidase by different denaturants (2009), Protein J., 28, 448-456.
[Jones 2011] Jones, K.; Sim, L.; Mohan, S.; Kumarasamy, J.; Liu, H.; Avery, S.; Naim, H.Y.; Quezada-Calvillo, R.; Nichols, B.L.; Pinto, B.M.; Rose, D.R. Mapping the intestinal alpha-glucogenic enzyme specificities of starch digesting maltase-glucoamylase and sucrase-isomaltase (2011), Bioorg. Med. Chem., 19, 3929-3934.
[Eskandari 2011] Eskandari, R.; Jones, K.; Rose, D.R.; Pinto, B.M. Selectivity of 3-O-methylponkoranol for inhibition of N- and C-terminal maltase glucoamylase and sucrase isomaltase, potential therapeutics for digestive disorders or their sequelae (2011), Bioorg. Med. Chem. Lett., 21, 6491-6494.
[Stanley 2011] Stanley, D.; Rejzek, M.; Naested, H.; Smedley, M.; Otero, S.; Fahy, B.; Thorpe, F.; Nash, R.J.; Harwood, W.; Svensson, B.; Denyer, K.; Field, R.A.; Smith, A.M. The role of alpha-glucosidase in germinating barley grains (2011), Plant Physiol., 155, 932-943.
[Choi 2013] Choi, K.H.; Hwang, S.; Cha, J. Identification and characterization of MalA in the maltose/maltodextrin operon of Sulfolobus acidocaldarius DSM639 (2013), J. Bacteriol., 195, 1789-1799.
[Ferrer 2005] Ferrer, M.; Golyshina, O.V.; Plou, F.J.; Timmis, K.N.; Golyshin, P.N. A novel alpha-glucosidase from the acidophilic archaeon Ferroplasma acidiphilum strain Y with high transglycosylation activity and an unusual catalytic nucleophile (2005), Biochem. J., 391, 269-276.
[Zeng 2012] Zeng, Y.; Lü, Z.; Yan, L.; Oh, S.; Yang, J.; Lee, J.; Ye, Z. Towards alpha-glucosidase folding induced by trifluoroethanol: Kinetics and computational prediction (2012), Process Biochem., 47, 2284-2290.
[Seo 2011] Seo, S.; Choi, K.; Hwang, S.; Kim, J.; Park, C.; Rho, J.; Cha, J. Characterization of the catalytic and kinetic properties of a thermostable Thermoplasma acidophilum alpha-glucosidase and its transglucosylation reaction with arbutin (2011), J. Mol. Catal. B, 72, 305-312 .
[Jhong 2015] Jhong, C.; Riyaphan, J.; Lin, S.; Chia, Y.; Weng, C. Screening alpha-glucosidase and alpha-amylase inhibitors from natural compounds by molecular docking in silico (2015), Biofactors, 41, 242-251 .
[Wang 2017b] Wang, S.; Wang, Q.; Zhou, Y.; Lu, Z.; Zhang, G.; Ma, Y. A new GH13 alpha-glucosidase from alkaliphilic Bacillus pseudofirmus 703 with both exo-alpha-1, 4-glucosidase and oligo-1, 6-glucosidase activities toward amylopectin (2017), Int. J. Biol. Macromol., 101, 973-982 .
[Chen 2018] Chen, P.; Xu, R.; Wang, J.; Wu, Z.; Yan, L.; Zhao, W.; Liu, Y.; Ma, W.; Shi, X.; Li, H. Starch biotransformation into isomaltooligosaccharides using thermostable alpha-glucosidase from Geobacillus stearothermophilus (2018), PeerJ, 6, e5086 .
[Luo 2016] Luo, T.; Lee, J.; Lue, Z.R.; Mu, H.; Yue, L.M.; Park, Y.D.; Ye, Z.M. Effect of cadmium ion on alpha-glucosidase An inhibition kinetics and molecular dynamics simulation integration study (2016), Protein J., 35, 218-224 .